VHS2 (SGD:S000001397)
GO-CAM causal activity model. Organism: Saccharomyces cerevisiae S288C.

Annotated activities:
- VHS2 acts in cellular bud neck septin ring organization [genetic interaction: PMID 24646733]
- VHS2 acts in establishment or maintenance of actin cytoskeleton polarity (part of cellular response to heat) [genetic interaction: PMID 16816427]
- VHS2 has no recorded molecular function [no data found: GO_REF:0000015]
Other statements:
- VHS2 (located in cytoplasm) [direct assay: PMID 16816427]